Automatic matches of the figure's words to Homo sapiens gene names (unchecked): NLRP3, IRF3, TLR4, PCSK9

Caption: Schematic diagram of WATME-specific immunotherapy for obesity-induced coronary heart disease (CHD). Obesity is associated with increased secretion of pro-inflammatory cytokines, especially IL-1β, TNF-α, and IL-6, by obese WATME. There is established evidence linking these cytokines to the occurrence of atherosclerosis. Several WATME-specific immunotherapies have been identified for the treatment of atherosclerosis-mediated development of obesity-induced CHD. These WATME-specific immunotherapies target the NLRP3 inflammasome, TNF-α, and inflammatory signaling pathways. Some examples are Bazedoxifene and Etanercept
Paper: Immunotherapy targeting the obese white adipose tissue microenvironment: Focus on non-communicable diseases. Lia Priscilla, et al. Bioact Mater. 2024 May;35(NA). PMC10884763, F5
Pathway figure: WATME-specific immunotherapy for obesity-induced coronary heart disease (CHD)
